# C1b-C2b:C1y+*-*+C6a:C1c-C2b; C1c-C2b:O1a-*:C1b+C8y-C2b+C8y
KEGG reaction class RC02177 (atom-type changes at the reaction centre, the different atoms and the matched atoms)

## Substrate-product pairs
trans-Cinnamate / (-)-Sedamine

## Reactions
Piperideine + trans-Cinnamate <=> (-)-Sedamine (R08422)
